Reaction: UTP + D-Glucose 1-phosphate <-> Diphosphate + UDPglucose (SABIO-RK)

Acer pseudoplatanus: UTP---glucose-1-phosphate uridylyltransferase (EC 2.7.7.9). Source: A novel sucrose synthase pathway for sucrose degradation in cultured sycamore cells (PMID 16664934).
  UDPglucose + Diphosphate => D-Glucose 1-phosphate + UTP; tissue cell suspension culture; pH 7, 25 °C; concentration(Diphosphate) 2e-06 to 0.001 M, Km(Diphosphate) 2.5e-05 M, concentration(UDPglucose) 0.001 M
  Diphosphate + UDPglucose => D-Glucose 1-phosphate + UTP; tissue cell suspension culture; pH 7, 25 °C; Km(Diphosphate) 3.2e-05 M, concentration(UDPglucose) 0.001 M, specific enz. activity 3.267e-06 mol s^-1 g^-1, specific enz. activity 6.5e-07 mol s^-1 g^-1
Arabidopsis thaliana: UTP---glucose-1-phosphate uridylyltransferase (EC 2.7.7.9).
  UTP + D-Glucose 1-phosphate => UDPglucose + Diphosphate; rate law Michaelis-Menten; recombinant; pH 7.5; Km(UTP) 8e-05 M, concentration(D-Glucose 1-phosphate) 0.001 M, concentration(unknown compound) 3e-06 to 7e-06 mg/ml, concentration(UTP) 1e-05 to 0.001 M, Vmax 0.005667 mol s^-1 g^-1
Arabidopsis thaliana: UTP---glucose-1-phosphate uridylyltransferase (EC 2.7.7.9), UGP2 (F4KGY8). Source: Molecular and kinetic characterization of two UDP-glucose pyrophosphorylases, products of distinct genes, from Arabidopsis (PMID 18395530).
  D-Glucose 1-phosphate + UTP => UDPglucose + Diphosphate; rate law Michaelis-Menten; recombinant; pH 7.5; Km(D-Glucose 1-phosphate) 0.00036 M, concentration(unknown compound) 3e-06 to 7e-06 mg/ml, Vmax 0.006417 mol s^-1 g^-1, concentration(UTP) 0.001 M, concentration(D-Glucose 1-phosphate) 2e-05 to 0.001 M
  D-Glucose 1-phosphate + UTP => Diphosphate + UDPglucose; rate law Michaelis-Menten; recombinant; pH 7.5; concentration(D-Glucose 1-phosphate) 0.001 M, concentration(UTP) 1e-05 to 0.001 M, concentration(unknown compound) 3e-06 to 7e-06 mg/ml, Vmax 0.006417 mol s^-1 g^-1, Km(UTP) 0.00017 M
  UDPglucose + Diphosphate => UTP + D-Glucose 1-phosphate; rate law Michaelis-Menten; recombinant; pH 7.5; concentration(unknown compound) 3e-06 to 7e-06 mg/ml, Vmax 0.01192 mol s^-1 g^-1, Km(UDPglucose) 6e-05 M, concentration(UDPglucose) 1.6e-05 to 0.00051 M, concentration(Diphosphate) 0.0005 M
  Diphosphate + UDPglucose => UTP + D-Glucose 1-phosphate; rate law Michaelis-Menten; recombinant; pH 7.5; Km(Diphosphate) 7e-05 M, Vmax 0.01192 mol s^-1 g^-1, concentration(UDPglucose) 0.00085 M, concentration(Diphosphate) 1.3e-05 to 0.002 M, concentration(unknown compound) 3e-06 to 7e-06 mg/ml
  UTP + D-Glucose 1-phosphate => Diphosphate + UDPglucose; concentration(UDPglucose) 5e-05 to 0.0007 M, concentration(UTP) 0.0001 M, concentration(Diphosphate) 0.0001 M, concentration(D-Glucose 1-phosphate) 0.0003 M, Keq 0.29 ± 0.04, concentration(Enzyme) 0.0005 mg/ml
Arabidopsis thaliana: UTP---glucose-1-phosphate uridylyltransferase (EC 2.7.7.9), UGP2 (Q9M9P3). Source: Molecular and kinetic characterization of two UDP-glucose pyrophosphorylases, products of distinct genes, from Arabidopsis (PMID 18395530).
  D-Glucose 1-phosphate + UTP => Diphosphate + UDPglucose; rate law Michaelis-Menten; recombinant; pH 7.5; concentration(D-Glucose 1-phosphate) 3e-05 to 0.001 M, concentration(unknown compound) 3e-06 to 7e-06 mg/ml, Vmax 0.005667 mol s^-1 g^-1, concentration(UTP) 0.001 M, Km(D-Glucose 1-phosphate) 0.00014 M
  Diphosphate + UDPglucose => UTP + D-Glucose 1-phosphate; rate law Michaelis-Menten; recombinant; pH 7.5; concentration(Diphosphate) 0.0005 M, concentration(UDPglucose) 1.1e-05 to 0.00051 M, Vmax 0.0085 mol s^-1 g^-1, concentration(unknown compound) 3e-06 to 7e-06 mg/ml, Km(UDPglucose) 4e-05 M
  Diphosphate + UDPglucose => UTP + D-Glucose 1-phosphate; rate law Michaelis-Menten; recombinant; pH 7.5; concentration(unknown compound) 3e-06 to 7e-06 mg/ml, Km(Diphosphate) 3e-05 M, concentration(Diphosphate) 1.3e-05 to 0.002 M, concentration(UDPglucose) 0.00085 M, Vmax 0.0085 mol s^-1 g^-1
  UTP + D-Glucose 1-phosphate => Diphosphate + UDPglucose; concentration(Enzyme) 0.0005 mg/ml, Keq 0.31 ± 0.03, concentration(UTP) 0.0001 M, concentration(D-Glucose 1-phosphate) 0.0003 M, concentration(Diphosphate) 0.0001 M, concentration(UDPglucose) 4e-05 to 0.0008 M
Bos taurus: UTP---glucose-1-phosphate uridylyltransferase (EC 2.7.7.9), UGP2 (Q07130). Source: Crystallization and properties of uridine diphosphate glucose pyrophosphorylase from liver (PMID 4287931).
  D-Glucose 1-phosphate + UTP => Diphosphate + UDPglucose; tissue liver; pH 7.8, 30 °C; concentration(UTP) 0.0025 M, Km(UTP) 0.0002 M, concentration(D-Glucose 1-phosphate) 0.0025 M
  UTP + D-Glucose 1-phosphate => Diphosphate + UDPglucose; tissue liver; pH 7.8, 30 °C; Km(D-Glucose 1-phosphate) 5.5e-05 M, concentration(UTP) 0.0025 M, concentration(D-Glucose 1-phosphate) 0.0025 M
  UDPglucose + Diphosphate => UTP + D-Glucose 1-phosphate; tissue liver; pH 7.8, 25 °C; concentration(Diphosphate) 0.002 M, Km(UDPglucose) 6e-05 M, concentration(UDPglucose) 0.0004 M
  UDPglucose + Diphosphate => D-Glucose 1-phosphate + UTP; tissue liver; pH 7.8, 25 °C; Km(Diphosphate) 8.4e-05 M, concentration(Diphosphate) 0.002 M, concentration(UDPglucose) 0.0004 M
  Diphosphate + UDPglucose => D-Glucose 1-phosphate + UTP; tissue liver; inhibited by UDP, Phosphate; rate law Competitive inhibition; pH 7.8, 25 °C; Ki(Phosphate) 0.0037 M, concentration(UDPglucose) 0.0004 M, Ki(UDP) 0.00015 M, concentration(Diphosphate) 0.002 M
Bos taurus: UTP---glucose-1-phosphate uridylyltransferase (EC 2.7.7.9), UGP2 (Q07130). Source: Uridine diphosphate glucose pyrophosphorylase (PMID 4436332).
  UTP + D-Glucose 1-phosphate => Diphosphate + UDPglucose; tissue liver; pH 7.8; Km(UTP) 0.0002 M, Km(UDPglucose) 6e-05 M, Km(D-Glucose 1-phosphate) 5.5e-05 M, Km(Diphosphate) 8.4e-05 M, concentration(Diphosphate) 0.002 M, Keq 0.2, concentration(UDPglucose) 0.0004 M
Cucumis melo: UTP-monosaccharide-1-phosphate uridylyltransferase (EC 2.7.7.64), USP (Q0GZS3). Source: Cloning and expression analysis of a UDP-galactose/glucose pyrophosphorylase from melon fruit provides evidence for the major metabolic pathway of galactose metabolism in raffinose oligosaccharide metabolizing plants (PMID 16829585).
  Diphosphate + UDPglucose => UTP + D-Glucose 1-phosphate; recombinant; pH 7.5, 30 °C; concentration(UDPglucose) 0 to 0.001 M, concentration(Diphosphate) 0.001 M, Vmax 0.003967 mol s^-1 g^-1, Km(UDPglucose) 0.00014 M
  D-Glucose 1-phosphate + UTP => Diphosphate + UDPglucose; recombinant; pH 7.5, 30 °C; Km(D-Glucose 1-phosphate) 0.00027 M, concentration(UTP) 0.0025 M, Vmax 0.0037 mol s^-1 g^-1, concentration(D-Glucose 1-phosphate) 0 to 0.005 M
Cucumis melo: UTP---glucose-1-phosphate uridylyltransferase (EC 2.7.7.9), Q19TV8. Source: Cloning and expression analysis of a UDP-galactose/glucose pyrophosphorylase from melon fruit provides evidence for the major metabolic pathway of galactose metabolism in raffinose oligosaccharide metabolizing plants (PMID 16829585).
  UDPglucose + Diphosphate => UTP + D-Glucose 1-phosphate; recombinant; pH 7.5, 30 °C; Km(UDPglucose) 0.00011 M, concentration(Diphosphate) 0.001 M, concentration(UDPglucose) 0 to 0.001 M, Vmax 0.004617 mol s^-1 g^-1
  D-Glucose 1-phosphate + UTP => Diphosphate + UDPglucose; recombinant; pH 7.5, 30 °C; concentration(UTP) 0.0025 M, concentration(D-Glucose 1-phosphate) 0 to 0.005 M, Km(D-Glucose 1-phosphate) 0.00024 M, Vmax 0.003967 mol s^-1 g^-1
Escherichia coli: UDP-N-acetylglucosamine diphosphorylase (EC 2.7.7.23), glmU (P0ACC7). Source: Acetyltransfer precedes uridylyltransfer in the formation of UDP-N-acetylglucosamine in separable active sites of the bifunctional GlmU protein of Escherichia coli (PMID 8555230).
  D-Glucose 1-phosphate + UTP => UDPglucose + Diphosphate; recombinant; pH 7.6; kcat/Km(D-Glucose 1-phosphate) 100 M^-1 s^-1, kcat 0.2 s^-1, Km(D-Glucose 1-phosphate) 0.002 M, concentration(UTP) 0.001 M
Escherichia coli: UTP---glucose-1-phosphate uridylyltransferase (EC 2.7.7.9).
  Diphosphate + UDPglucose => UTP + D-Glucose 1-phosphate; rate law Michaelis-Menten; pH 7.5, 25 °C; concentration(unknown compound) 0.000512 mg/ml, concentration(UDPglucose) 0 to 0.001 M, Km(UDPglucose) 0.00013 M, concentration(Diphosphate) 0.002 M
  Diphosphate + UDPglucose => UTP + D-Glucose 1-phosphate; rate law Michaelis-Menten; pH 7.5, 25 °C; concentration(unknown compound) 0.000512 mg/ml, concentration(Diphosphate) 0 to 0.002 M, concentration(UDPglucose) 0.001 M, Km(Diphosphate) 0.00013 M
  D-Glucose 1-phosphate + UTP => UDPglucose + Diphosphate; rate law Michaelis-Menten; pH 7.5, 25 °C; concentration(D-Glucose 1-phosphate) 0 to 0.002 M, concentration(unknown compound) 0.0021 mg/ml, Km(D-Glucose 1-phosphate) 4.8e-05 M, concentration(UTP) 0.001 M
  D-Glucose 1-phosphate + UTP => UDPglucose + Diphosphate; rate law Michaelis-Menten; pH 7.5, 25 °C; concentration(UTP) 0 to 0.001 M, concentration(unknown compound) 0.0021 mg/ml, concentration(D-Glucose 1-phosphate) 0.002 M, Km(UTP) 2.9e-05 M
  UTP + D-Glucose 1-phosphate => Diphosphate + UDPglucose; rate law Michaelis-Menten; pH 7.8, 37 °C; Vmax 0.07933 mol s^-1 g^-1, concentration(D-Glucose 1-phosphate) 2e-06 to 2.5e-05 M, concentration(UTP) 0.0003 to 0.0005 M, Km(D-Glucose 1-phosphate) 1e-05 M
  D-Glucose 1-phosphate + UTP => Diphosphate + UDPglucose; rate law Michaelis-Menten; pH 7.8, 37 °C; concentration(UTP) 2e-05 to 0.001 M, concentration(D-Glucose 1-phosphate) 0.0003 M, Km(UTP) 7e-05 M, Vmax 0.07933 mol s^-1 g^-1
Felis silvestris catus: UTP---glucose-1-phosphate uridylyltransferase (EC 2.7.7.9). Source: Properties of uridine diphosphate glucose pyrophosphorylase from Golgi apparatus of liver (PMID 6318818).
  UTP + D-Glucose 1-phosphate => Diphosphate + UDPglucose; tissue liver; rate law Michaelis-Menten; pH 7.8, 38 °C; Km(UTP) 3.6e-05 M, Vmax 1.117e-06 mol s^-1 g^-1, concentration(D-Glucose 1-phosphate) 0.002 M, concentration(UTP) 0 to 0.0025 M
  UTP + D-Glucose 1-phosphate => UDPglucose + Diphosphate; tissue liver; rate law Michaelis-Menten; pH 7.8, 38 °C; Km(D-Glucose 1-phosphate) 4.2e-05 M, concentration(UTP) 0.0025 M, Vmax 1.117e-06 mol s^-1 g^-1, concentration(D-Glucose 1-phosphate) 0 to 0.002 M
  UTP + D-Glucose 1-phosphate => UDPglucose + Diphosphate; tissue liver; rate law Michaelis-Menten; pH 7.8, 38 °C; concentration(UTP) 0 to 0.0025 M, Vmax 1.068e-05 mol s^-1 g^-1, Km(UTP) 0.000102 M, concentration(D-Glucose 1-phosphate) 0.002 M
  UTP + D-Glucose 1-phosphate => UDPglucose + Diphosphate; tissue liver; rate law Michaelis-Menten; pH 7.8, 38 °C; Km(D-Glucose 1-phosphate) 4e-05 M, concentration(D-Glucose 1-phosphate) 0 to 0.002 M, concentration(UTP) 0.0025 M, Vmax 1.068e-05 mol s^-1 g^-1
Homo sapiens: UTP---glucose-1-phosphate uridylyltransferase (EC 2.7.7.9), UGP2 (Q16851). Source: Uridine diphosphate glucose pyrophosphorylase (PMID 4436332).
  D-Glucose 1-phosphate + UTP => Diphosphate + UDPglucose; tissue liver; pH 7.8; Keq 0.15, Km(D-Glucose 1-phosphate) 9.5e-05 M, Km(UDPglucose) 5e-05 M, Km(Diphosphate) 0.00021 M, Km(UTP) 4.8e-05 M
Hordeum vulgare: UTP---glucose-1-phosphate uridylyltransferase (EC 2.7.7.9).
  UDPglucose + Diphosphate => D-Glucose 1-phosphate + UTP; recombinant; pH 7.6, 25 °C; Km(UDPglucose) 6.5e-05 M, Vmax 0.02 mol s^-1 g^-1, Km(Diphosphate) 3.4e-05 M, concentration(Diphosphate) 2e-05 to 0.0002 M, concentration(unknown compound) 6e-06 to 3e-05 mg/ml, concentration(UDPglucose) 2e-05 to 0.001 M
Hordeum vulgare: UTP---glucose-1-phosphate uridylyltransferase (EC 2.7.7.9), Q43772. Source: Oligomerization status, with the monomer as active species, defines catalytic efficiency of UDP-glucose pyrophosphorylase (PMID 12088504).
  UDPglucose + Diphosphate => UTP + D-Glucose 1-phosphate; concentration(Enzyme) 6e-06 to 3e-05 mg/ml, Vmax 0.0082 mol s^-1 g^-1, concentration(UDPglucose) 2e-05 to 0.001 M, concentration(Diphosphate) 2e-05 to 0.0002 M, Km(Diphosphate) 2e-05 M, Km(UDPglucose) 3.6e-05 M
Hordeum vulgare: UTP---glucose-1-phosphate uridylyltransferase (EC 2.7.7.9), Q43772. Source: Domain-specific determinants of catalysis/substrate binding and the oligomerization status of barley UDP-glucose pyrophosphorylase (PMID 19683599).
  Diphosphate + UDPglucose => D-Glucose 1-phosphate + UTP; rate law Michaelis-Menten; recombinant; pH 7.5; concentration(unknown compound) 3e-06 to 7e-06 mg/ml, concentration(UDPglucose) 6.5e-06 to 0.00085 M, Vmax 0.0179 mol s^-1 g^-1, concentration(Diphosphate) 0.0005 M, Km(UDPglucose) 3.4e-05 M
  Diphosphate + UDPglucose => D-Glucose 1-phosphate + UTP; rate law Michaelis-Menten; recombinant; pH 7.5; concentration(unknown compound) 3e-06 to 7e-06 mg/ml, Vmax 0.0179 mol s^-1 g^-1, concentration(Diphosphate) 1.1e-05 to 0.0005 M, Km(Diphosphate) 3.9e-05 M, concentration(UDPglucose) 0.00085 M
  Diphosphate + UDPglucose => UTP + D-Glucose 1-phosphate; concentration(Diphosphate) 1.1e-05 to 0.0005 M, concentration(UDPglucose) 0.00085 M, Vmax 0.01253 mol s^-1 g^-1, concentration(Enzyme) 3e-06 to 7e-06 mg/ml, Km(Diphosphate) 3e-05 M
  UDPglucose + Diphosphate => UTP + D-Glucose 1-phosphate; Vmax 0.01253 mol s^-1 g^-1, concentration(UDPglucose) 6.5e-06 to 0.00085 M, concentration(Enzyme) 3e-06 to 7e-06 mg/ml, Km(UDPglucose) 3e-05 M, concentration(Diphosphate) 0.0005 M
  Diphosphate + UDPglucose => D-Glucose 1-phosphate + UTP; concentration(Diphosphate) 0.001 M, Vmax 0.00985 mol s^-1 g^-1, concentration(Enzyme) 3e-06 to 7e-06 mg/ml, Km(UDPglucose) 3.1e-05 M, concentration(UDPglucose) 6.5e-06 to 0.00085 M
  Diphosphate + UDPglucose => D-Glucose 1-phosphate + UTP; concentration(Diphosphate) 1.1e-05 to 0.001 M, Km(Diphosphate) 2.7e-05 M, concentration(UDPglucose) 0.00085 M, concentration(Enzyme) 3e-06 to 7e-06 mg/ml, Vmax 0.00985 mol s^-1 g^-1
  Diphosphate + UDPglucose => UTP + D-Glucose 1-phosphate; specific enz. activity 7e-06 mol s^-1 g^-1, concentration(UDPglucose) 0.00085 M, concentration(Diphosphate) 0.0007 to 0.011 M, Km(Diphosphate) 0.0049 M, concentration(Enzyme) 3e-06 to 7e-06 mg/ml
  UDPglucose + Diphosphate => D-Glucose 1-phosphate + UTP; concentration(Diphosphate) 0.0005 M, Km(UDPglucose) 7.4e-05 M, concentration(Enzyme) 3e-06 to 7e-06 mg/ml, concentration(UDPglucose) 2e-05 to 0.00055 M, specific enz. activity 7e-06 mol s^-1 g^-1
  Diphosphate + UDPglucose => D-Glucose 1-phosphate + UTP; concentration(Enzyme) 3e-06 to 7e-06 mg/ml, Km(UDPglucose) 3e-05 M, Vmax 0.01422 mol s^-1 g^-1, concentration(UDPglucose) 6.5e-06 to 0.00085 M, concentration(Diphosphate) 0.0005 M
  Diphosphate + UDPglucose => UTP + D-Glucose 1-phosphate; Km(Diphosphate) 4e-05 M, concentration(UDPglucose) 0.00085 M, concentration(Enzyme) 3e-06 to 7e-06 mg/ml, concentration(Diphosphate) 1.1e-05 to 0.0005 M, Vmax 0.01422 mol s^-1 g^-1
  Diphosphate + UDPglucose => D-Glucose 1-phosphate + UTP; concentration(Enzyme) 3e-06 to 7e-06 mg/ml, Km(Diphosphate) 0.00024 M, concentration(UDPglucose) 0.00085 M, concentration(Diphosphate) 1.1e-05 to 0.0005 M, specific enz. activity 0.01273 mol s^-1 g^-1
  Diphosphate + UDPglucose => D-Glucose 1-phosphate + UTP; concentration(UDPglucose) 6.5e-06 to 0.00085 M, concentration(Enzyme) 3e-06 to 7e-06 mg/ml, concentration(Diphosphate) 0.0005 M, Km(UDPglucose) 4e-05 M, specific enz. activity 0.01273 mol s^-1 g^-1
  UDPglucose + Diphosphate => D-Glucose 1-phosphate + UTP; Km(UDPglucose) 0.0011 M, concentration(Enzyme) 3e-06 to 7e-06 mg/ml, specific enz. activity 0.0002133 mol s^-1 g^-1, concentration(Diphosphate) 0.0005 M, concentration(UDPglucose) 6.25e-05 to 0.001 M
  Diphosphate + UDPglucose => UTP + D-Glucose 1-phosphate; specific enz. activity 0.0002133 mol s^-1 g^-1, concentration(UDPglucose) 0.00085 M, concentration(Diphosphate) 0.000125 to 0.00053 M, Km(Diphosphate) 9e-05 M, concentration(Enzyme) 3e-06 to 7e-06 mg/ml
  UDPglucose + Diphosphate => D-Glucose 1-phosphate + UTP; concentration(Enzyme) 3e-06 to 7e-06 mg/ml, concentration(Diphosphate) 0.0004 to 0.0065 M, concentration(UDPglucose) 0.00085 M, Km(Diphosphate) 0.0009 M, specific enz. activity 3.333e-07 mol s^-1 g^-1
  UDPglucose + Diphosphate => D-Glucose 1-phosphate + UTP; specific enz. activity 3.333e-07 mol s^-1 g^-1, concentration(Enzyme) 3e-06 to 7e-06 mg/ml, concentration(UDPglucose) 0.001 to 0.005 M, concentration(Diphosphate) 0.0005 M, Km(UDPglucose) 0.057 M
  UDPglucose + Diphosphate => UTP + D-Glucose 1-phosphate; Km(UDPglucose) 3e-05 M, concentration(UDPglucose) 6.5e-06 to 0.00085 M, Vmax 0.02578 mol s^-1 g^-1, concentration(Diphosphate) 0.0005 M, concentration(Enzyme) 3e-06 to 7e-06 mg/ml
  UDPglucose + Diphosphate => D-Glucose 1-phosphate + UTP; concentration(UDPglucose) 0.00085 M, concentration(Diphosphate) 1.1e-05 to 0.0005 M, Km(Diphosphate) 3e-05 M, Vmax 0.02578 mol s^-1 g^-1, concentration(Enzyme) 3e-06 to 7e-06 mg/ml
  Diphosphate + UDPglucose => D-Glucose 1-phosphate + UTP; concentration(Enzyme) 3e-06 to 7e-06 mg/ml, concentration(UDPglucose) 0.00085 M, Km(Diphosphate) 0.0064 M, specific enz. activity 4.5e-06 mol s^-1 g^-1, concentration(Diphosphate) 0.000625 to 0.01 M
  UDPglucose + Diphosphate => D-Glucose 1-phosphate + UTP; Km(UDPglucose) 0.00031 M, concentration(UDPglucose) 6e-05 to 0.00085 M, concentration(Enzyme) 3e-06 to 7e-06 mg/ml, specific enz. activity 4.5e-06 mol s^-1 g^-1, concentration(Diphosphate) 0.002 M
  UDPglucose + Diphosphate => UTP + D-Glucose 1-phosphate; concentration(Enzyme) 3e-06 to 7e-06 mg/ml, concentration(Diphosphate) 0.0005 M, Km(UDPglucose) 0.000362 M, concentration(UDPglucose) 0.0002 to 0.0045 M, specific enz. activity 5.167e-05 mol s^-1 g^-1
  Diphosphate + UDPglucose => D-Glucose 1-phosphate + UTP; specific enz. activity 5.167e-05 mol s^-1 g^-1, concentration(UDPglucose) 0.00085 M, concentration(Diphosphate) 0.0004 to 0.013 M, Km(Diphosphate) 0.0098 M, concentration(Enzyme) 3e-06 to 7e-06 mg/ml
  Diphosphate + UDPglucose => D-Glucose 1-phosphate + UTP; concentration(UDPglucose) 0.00085 M, concentration(Diphosphate) 0.000625 to 0.022 M, Km(Diphosphate) 0.0333 M, specific enz. activity 3.5e-06 mol s^-1 g^-1, concentration(Enzyme) 3e-06 to 7e-06 mg/ml
  Diphosphate + UDPglucose => UTP + D-Glucose 1-phosphate; concentration(Enzyme) 3e-06 to 7e-06 mg/ml, specific enz. activity 3.5e-06 mol s^-1 g^-1, concentration(UDPglucose) 0.00019 to 0.0055 M, concentration(Diphosphate) 0.002 M, Km(UDPglucose) 0.000118 M
  UDPglucose + Diphosphate => UTP + D-Glucose 1-phosphate; concentration(Diphosphate) 0.001 M, concentration(UDPglucose) 0.0003 to 0.007 M, Km(UDPglucose) 0.000555 M, concentration(Enzyme) 3e-06 to 7e-06 mg/ml, specific enz. activity 3.5e-05 mol s^-1 g^-1
  UDPglucose + Diphosphate => UTP + D-Glucose 1-phosphate; concentration(Enzyme) 3e-06 to 7e-06 mg/ml, Km(Diphosphate) 0.0294 M, concentration(UDPglucose) 0.00085 M, concentration(Diphosphate) 0.0004 to 0.0125 M, specific enz. activity 3.5e-05 mol s^-1 g^-1
  Diphosphate + UDPglucose => D-Glucose 1-phosphate + UTP; concentration(UDPglucose) 0.00085 M, Km(Diphosphate) 0.06 M, specific enz. activity 9e-05 mol s^-1 g^-1, concentration(Enzyme) 3e-06 to 7e-06 mg/ml, concentration(Diphosphate) 0.0006 to 0.015 M
  Diphosphate + UDPglucose => UTP + D-Glucose 1-phosphate; concentration(Diphosphate) 0.001 M, concentration(UDPglucose) 0.00018 to 0.006 M, concentration(Enzyme) 3e-06 to 7e-06 mg/ml, specific enz. activity 9e-05 mol s^-1 g^-1, Km(UDPglucose) 0.000503 M
Oryctolagus cuniculus: UTP---glucose-1-phosphate uridylyltransferase (EC 2.7.7.9). Source: Uridine diphosphate glucose pyrophosphorylase (PMID 4436332).
  UTP + D-Glucose 1-phosphate => UDPglucose + Diphosphate; tissue liver; inhibited by UDPgalactose, D-Galactose 1-phosphate; pH 7.8; Keq 0.16, Km(UTP) 3.8e-05 M, Km(UDPglucose) 6.6e-05 M, Ki(UDPgalactose) 0.00022 M, Km(D-Glucose 1-phosphate) 4.6e-05 M, Ki(D-Galactose 1-phosphate) 0.0073 M
Pisum sativum: UTP-monosaccharide-1-phosphate uridylyltransferase (EC 2.7.7.64), USP (Q5W915). Source: UDP-sugar pyrophosphorylase with broad substrate specificity toward various monosaccharide 1-phosphates from pea sprouts (PMID 15326166).
  D-Glucose 1-phosphate + UTP => Diphosphate + UDPglucose; tissue sprout; rate law Michaelis-Menten; pH 7, 35 °C; concentration(D-Glucose 1-phosphate) 0.001 M, concentration(UTP) 2e-05 to 0.0018 M, Vmax 0.00135 mol s^-1 g^-1, Km(UTP) 4.8e-05 M
  UTP + D-Glucose 1-phosphate => UDPglucose + Diphosphate; tissue sprout; rate law Michaelis-Menten; pH 7, 35 °C; concentration(D-Glucose 1-phosphate) 0.0002 to 0.0028 M, Km(D-Glucose 1-phosphate) 0.00034 M, Vmax 0.001767 mol s^-1 g^-1, concentration(UTP) 0.001 M
  UDPglucose + Diphosphate => D-Glucose 1-phosphate + UTP; tissue sprout; rate law Michaelis-Menten; pH 7, 35 °C; concentration(Diphosphate) 0.001 M, concentration(UDPglucose) 4e-05 to 0.00055 M, Km(UDPglucose) 0.00034 M, Vmax 0.002417 mol s^-1 g^-1
  Diphosphate + UDPglucose => D-Glucose 1-phosphate + UTP; tissue sprout; rate law Michaelis-Menten; pH 7, 35 °C; Vmax 0.001067 mol s^-1 g^-1, Km(Diphosphate) 0.00025 M, concentration(UDPglucose) 0.001 M, concentration(Diphosphate) 4e-05 to 0.00055 M
Saccharomyces cerevisiae: UTP---glucose-1-phosphate uridylyltransferase (EC 2.7.7.9).
  D-Glucose 1-phosphate + UTP => UDPglucose + Diphosphate; concentration(D-Glucose 1-phosphate) 0.0005392 M, Ki(UTP) 0.00011 M, Km(D-Glucose 1-phosphate) 0.00032 M, concentration(UDPglucose) 0.0004672 M, concentration(UTP) 0.0006491 M, Km(UTP) 0.00011 M, Vmax 0.01326 M s^-1, Ki(UDPglucose) 3.5e-06 M
Salmonella typhi: glucose-1-phosphate cytidylyltransferase (EC 2.7.7.33), rfbF (Q8Z5I4). Source: Kinetic and structural analysis of alpha-D-Glucose-1-phosphate cytidylyltransferase from Salmonella typhi (PMID 15634670).
  Diphosphate + UDPglucose => D-Glucose 1-phosphate + UTP; rate law Michaelis-Menten; pH 8, 26 °C; concentration(UDPglucose) 2e-05 to 0.01 M, Vmax 1.267e-07 ± 5e-09 M s^-1, concentration(unknown compound) 0.001 mg/ml, Km(UDPglucose) 0.002535 ± 0.00024 M
Solanum tuberosum: UTP---glucose-1-phosphate uridylyltransferase (EC 2.7.7.9), P19595. Source: Pyrophosphorylases in Solanum tuberosum (IV. Purification, Tissue Localization, and Physicochemical Properties of UDP-Glucose Pyrophosphorylase) (PMID 12231759).
  UDPglucose + Diphosphate => UTP + D-Glucose 1-phosphate; tissue tuber; cofactor Mg2+; rate law Michaelis-Menten; pH 8.5, 37 °C; concentration(UDPglucose) 0.001 M, Vmax 0.01378 mol s^-1 g^-1, concentration(Mg2+) 0.005 M, Km(Diphosphate) 0.00013 M, concentration(Diphosphate) 5e-05 to 0.002 M, concentration(unknown compound) 1.667e-07 to 8.334e-07 katal l^-1
  Diphosphate + UDPglucose => UTP + D-Glucose 1-phosphate; tissue tuber; cofactor Mg2+; rate law Michaelis-Menten; pH 8.5, 37 °C; concentration(unknown compound) 1.667e-07 to 8.334e-07 katal l^-1, Km(UDPglucose) 0.00014 M, concentration(Diphosphate) 0.0025 M, concentration(Mg2+) 0.005 M, concentration(UDPglucose) 5e-05 to 0.002 M, Vmax 0.01483 mol s^-1 g^-1
  UTP + D-Glucose 1-phosphate => Diphosphate + UDPglucose; tissue tuber; cofactor Mg2+; pH 8.5, 37 °C; concentration(UTP) 5e-05 to 0.005 M, Vmax 0.001567 mol s^-1 g^-1, concentration(Mg2+) 0.01 M, Km(UTP) 0.00018 M, concentration(unknown compound) 1.667e-07 to 3.333e-07 katal l^-1, concentration(D-Glucose 1-phosphate) 0.01 M
  UTP + D-Glucose 1-phosphate => Diphosphate + UDPglucose; tissue tuber; cofactor Mg2+; pH 8.5, 37 °C; Km(UTP) 0.00012 M, concentration(D-Glucose 1-phosphate) 0.01 M, concentration(unknown compound) 1.667e-07 to 3.333e-07 katal l^-1, Vmax 0.0012 mol s^-1 g^-1, concentration(UTP) 5e-05 to 0.0002 M, concentration(Mg2+) 0.01 M
  D-Glucose 1-phosphate + UTP => Diphosphate + UDPglucose; tissue tuber; cofactor Mg2+; pH 8.5, 37 °C; concentration(D-Glucose 1-phosphate) 0.01 M, Vmax 0.002183 mol s^-1 g^-1, Km(UTP) 0.00053 M, concentration(Mg2+) 0.01 M, concentration(UTP) 0.00025 M, concentration(unknown compound) 1.667e-07 to 3.333e-07 katal l^-1
  UTP + D-Glucose 1-phosphate => Diphosphate + UDPglucose; tissue tuber; cofactor Mg2+; pH 8.5, 37 °C; concentration(Mg2+) 0.01 M, concentration(UTP) 0.008 M, Vmax 0.00115 mol s^-1 g^-1, concentration(unknown compound) 1.667e-07 to 3.333e-07 katal l^-1, concentration(D-Glucose 1-phosphate) 5e-05 to 0.005 M, Km(D-Glucose 1-phosphate) 0.00017 M
  UTP + D-Glucose 1-phosphate => UDPglucose + Diphosphate; tissue tuber; cofactor Mg2+; pH 8.5, 37 °C; concentration(unknown compound) 1.667e-07 to 3.333e-07 katal l^-1, concentration(D-Glucose 1-phosphate) 5e-05 to 0.0002 M, concentration(UTP) 0.008 M, concentration(Mg2+) 0.01 M, Vmax 0.0007333 mol s^-1 g^-1, Km(D-Glucose 1-phosphate) 8e-05 M
  D-Glucose 1-phosphate + UTP => Diphosphate + UDPglucose; tissue tuber; cofactor Mg2+; pH 8.5, 37 °C; Km(D-Glucose 1-phosphate) 0.00068 M, Vmax 0.0023 mol s^-1 g^-1, concentration(UTP) 0.008 M, concentration(D-Glucose 1-phosphate) 0.00025 M, concentration(unknown compound) 1.667e-07 to 3.333e-07 katal l^-1, concentration(Mg2+) 0.01 M
  UDPglucose + Diphosphate => UTP + D-Glucose 1-phosphate; tissue tuber; inhibited by Phosphate; cofactor Mg2+; concentration(Diphosphate) 0.0025 M, IC50(Phosphate) 0.006 M, concentration(Enzyme) 1.667e-07 to 8.334e-07 katal l^-1, concentration(UDPglucose) 0.001 M, concentration(Mg2+) 0.005 M
Solanum tuberosum: UTP---glucose-1-phosphate uridylyltransferase (EC 2.7.7.9), P19595. Source: Pyrophosphorylases in Solanum tuberosum: II. CATALYTIC PROPERTIES AND REGULATION OF ADP-GLUCOSE AND UDP-GLUCOSE PYROPHOSPHORYLASE ACTIVITIES IN POTATOES (PMID 16662027).
  Diphosphate + UDPglucose => UTP + D-Glucose 1-phosphate; tissue tuber; rate law Michaelis-Menten; pH 8, 37 °C; Km(UDPglucose) 0.00017 M, concentration(Diphosphate) 0.0025 M, Vmax 0.000143 mol s^-1 g^-1, concentration(unknown compound) 8.333e-08 to 8.334e-07 katal l^-1, concentration(UDPglucose) 0.0001 to 0.001 M
  UDPglucose + Diphosphate => D-Glucose 1-phosphate + UTP; tissue tuber; rate law Michaelis-Menten; pH 8, 37 °C; concentration(Diphosphate) 0.0001 to 0.0025 M, Km(UDPglucose) 0.0003 M, concentration(unknown compound) 8.333e-08 to 8.334e-07 katal l^-1, concentration(UDPglucose) 0.001 M, Vmax 0.0001242 mol s^-1 g^-1
  UDPglucose + Diphosphate => UTP + D-Glucose 1-phosphate; tissue tuber; activated by Glycerate 3-phosphate; rate law Michaelis-Menten; pH 8, 37 °C; concentration(Glycerate 3-phosphate) 0.0001 M, Km(UDPglucose) 0.00017 M, concentration(UDPglucose) 0.0001 to 0.001 M, concentration(Diphosphate) 0.0025 M, concentration(unknown compound) 8.333e-08 to 8.334e-07 katal l^-1, Vmax 0.000143 mol s^-1 g^-1
  Diphosphate + UDPglucose => UTP + D-Glucose 1-phosphate; tissue tuber; activated by Glycerate 3-phosphate; rate law Michaelis-Menten; pH 8, 37 °C; concentration(Glycerate 3-phosphate) 0.0001 M, Vmax 0.0001242 mol s^-1 g^-1, Km(UDPglucose) 0.0003 M, concentration(Diphosphate) 0.0001 to 0.0025 M, concentration(UDPglucose) 0.001 M, concentration(unknown compound) 8.333e-08 to 8.334e-07 katal l^-1
Solanum tuberosum: UTP---glucose-1-phosphate uridylyltransferase (EC 2.7.7.9), P19595. Source: Expression in Escherichia coli of UDP-glucose pyrophosphorylase cDNA from potato tuber and functional assessment of the five lysyl residues located at the substrate-binding site (PMID 1909568).
  Diphosphate + UDPglucose => D-Glucose 1-phosphate + UTP; tissue tuber; cofactor Mg2+; rate law Ordered Bi Bi; recombinant; pH 8, 30 °C; Km(UDPglucose) 0.00015 M, Km(Diphosphate) 0.00014 M, concentration(Diphosphate) 0 to 0.005 M, concentration(UDPglucose) 0 to 0.002 M, concentration(Mg2+) 0.007 M, Vmax 0.02167 mol s^-1 g^-1
  UTP + D-Glucose 1-phosphate => Diphosphate + UDPglucose; tissue tuber; cofactor Mg2+; rate law Ordered Bi Bi; recombinant; pH 8, 30 °C; concentration(UTP) 0 to 0.002 M, Km(D-Glucose 1-phosphate) 0.00013 M, concentration(D-Glucose 1-phosphate) 0 to 0.005 M, concentration(Mg2+) 0.01 M, Vmax 0.013 mol s^-1 g^-1, Km(UTP) 7.6e-05 M
  Diphosphate + UDPglucose => UTP + D-Glucose 1-phosphate; tissue tuber; cofactor Mg2+; concentration(Diphosphate) 0 to 0.005 M, Vmax 0.0006667 mol s^-1 g^-1, concentration(UDPglucose) 0 to 0.002 M, concentration(Mg2+) 0.007 M, Km(UDPglucose) 6.6e-05 M, Km(Diphosphate) 0.014 M
  UTP + D-Glucose 1-phosphate => UDPglucose + Diphosphate; tissue tuber; cofactor Mg2+; concentration(Mg2+) 0.01 M, concentration(UTP) 0 to 0.002 M, Vmax 0.0001667 mol s^-1 g^-1, Km(UTP) 7.4e-05 M, concentration(D-Glucose 1-phosphate) 0 to 0.005 M, Km(D-Glucose 1-phosphate) 0.0014 M
  UDPglucose + Diphosphate => D-Glucose 1-phosphate + UTP; tissue tuber; cofactor Mg2+; concentration(Diphosphate) 0 to 0.005 M, Km(Diphosphate) 0.0031 M, Vmax 0.01533 mol s^-1 g^-1, concentration(UDPglucose) 0 to 0.002 M, concentration(Mg2+) 0.007 M, Km(UDPglucose) 0.00019 M
  UTP + D-Glucose 1-phosphate => UDPglucose + Diphosphate; tissue tuber; cofactor Mg2+; Km(UTP) 0.00017 M, concentration(Mg2+) 0.01 M, Km(D-Glucose 1-phosphate) 0.00099 M, concentration(D-Glucose 1-phosphate) 0 to 0.005 M, Vmax 0.007333 mol s^-1 g^-1, concentration(UTP) 0 to 0.002 M
  Diphosphate + UDPglucose => D-Glucose 1-phosphate + UTP; tissue tuber; cofactor Mg2+; concentration(UDPglucose) 0 to 0.002 M, Vmax 2.5e-06 mol s^-1 g^-1, Km(UDPglucose) 0.00012 M, concentration(Diphosphate) 0 to 0.005 M, Km(Diphosphate) 0.002 M, concentration(Mg2+) 0.007 M
  UTP + D-Glucose 1-phosphate => UDPglucose + Diphosphate; tissue tuber; cofactor Mg2+; Km(D-Glucose 1-phosphate) 0.008 M, Km(UTP) 0.00033 M, concentration(D-Glucose 1-phosphate) 0 to 0.005 M, Vmax 6.333e-06 mol s^-1 g^-1, concentration(Mg2+) 0.01 M, concentration(UTP) 0 to 0.002 M
  UDPglucose + Diphosphate => D-Glucose 1-phosphate + UTP; tissue tuber; cofactor Mg2+; concentration(Diphosphate) 0 to 0.005 M, Vmax 0.01667 mol s^-1 g^-1, Km(UDPglucose) 0.00017 M, concentration(UDPglucose) 0 to 0.002 M, concentration(Mg2+) 0.007 M, Km(Diphosphate) 0.00017 M
  UTP + D-Glucose 1-phosphate => Diphosphate + UDPglucose; tissue tuber; cofactor Mg2+; concentration(Mg2+) 0.01 M, concentration(D-Glucose 1-phosphate) 0 to 0.005 M, concentration(UTP) 0 to 0.002 M, Km(UTP) 0.00011 M, Km(D-Glucose 1-phosphate) 0.00019 M, Vmax 0.012 mol s^-1 g^-1
  UDPglucose + Diphosphate => D-Glucose 1-phosphate + UTP; tissue tuber; cofactor Mg2+; Km(Diphosphate) 0.00016 M, concentration(Mg2+) 0.007 M, Vmax 0.02 mol s^-1 g^-1, Km(UDPglucose) 0.00022 M, concentration(UDPglucose) 0 to 0.002 M, concentration(Diphosphate) 0 to 0.005 M
  D-Glucose 1-phosphate + UTP => Diphosphate + UDPglucose; tissue tuber; cofactor Mg2+; Km(UTP) 0.0001 M, concentration(UTP) 0 to 0.002 M, concentration(D-Glucose 1-phosphate) 0 to 0.005 M, Km(D-Glucose 1-phosphate) 0.00023 M, concentration(Mg2+) 0.01 M, Vmax 0.01583 mol s^-1 g^-1
Solanum tuberosum: UTP---glucose-1-phosphate uridylyltransferase (EC 2.7.7.9), P19595. Source: UDP-glucose pyrophosphorylase from potato tuber: purification and characterization (PMID 2558111).
  UDPglucose + Diphosphate => D-Glucose 1-phosphate + UTP; tissue tuber; cofactor Mg2+; rate law Michaelis-Menten; pH 8, 30 °C; concentration(Diphosphate) 0.002 M, Km(UDPglucose) 0.00012 M, concentration(UDPglucose) 0 to 0.002 M, concentration(Mg2+) 0.007 M
  UTP + D-Glucose 1-phosphate => Diphosphate + UDPglucose; tissue tuber; cofactor Mg2+; rate law Michaelis-Menten; pH 8, 30 °C; concentration(Mg2+) 0.01 M, Km(UTP) 0.00017 M, concentration(UTP) 0 to 0.002 M, concentration(D-Glucose 1-phosphate) 0.005 M
  Diphosphate + UDPglucose => UTP + D-Glucose 1-phosphate; tissue tuber; cofactor Mg2+; rate law Michaelis-Menten; pH 8, 30 °C; concentration(UDPglucose) 0.002 M, Km(Diphosphate) 0.00011 M, concentration(Diphosphate) 0 to 0.002 M, concentration(Mg2+) 0.007 M
  UTP + D-Glucose 1-phosphate => Diphosphate + UDPglucose; tissue tuber; cofactor Mg2+; rate law Michaelis-Menten; pH 8, 30 °C; concentration(Mg2+) 0.01 M, concentration(UTP) 0.002 M, concentration(D-Glucose 1-phosphate) 0 to 0.005 M, Km(D-Glucose 1-phosphate) 0.00018 M
Sorghum bicolor: UTP---glucose-1-phosphate uridylyltransferase (EC 2.7.7.9). Source: Uridine diphosphate glucose pyrophosphorylase from Sorghum vulgare. Purification  and kinetic properties (PMID 5012314).
  D-Glucose 1-phosphate + UTP => UDPglucose + Diphosphate; tissue seedling; rate law Ordered Bi Bi; pH 8.5, 20 °C; Km(D-Glucose 1-phosphate) 4.8e-05 M, concentration(Diphosphate) 2.5e-05 to 0.0002 M, concentration(D-Glucose 1-phosphate) 0 to 0.0002 M, Km(UTP) 3e-05 M, Ki(UDPglucose) 5e-05 M
  UDPglucose + Diphosphate => UTP + D-Glucose 1-phosphate; tissue seedling; rate law Ordered Bi Bi; concentration(UDPglucose) 2.5e-05 to 0.0002 M, concentration(Diphosphate) 2.5e-05 to 0.0002 M, Km(UDPglucose) 5.6e-05 M, Ki(UTP) 0.000104 M, Km(Diphosphate) 5.4e-05 M
Sus scrofa: UDP-N-acetylglucosamine diphosphorylase (EC 2.7.7.23). Source: An inhibitor of the human UDP-GlcNAc 4-epimerase identified from a uridine-based  library: a strategy to inhibit O-linked glycosylation (PMID 11841944).
  D-Glucose 1-phosphate + UTP => UDPglucose + Diphosphate; rate law Michaelis-Menten; recombinant; pH 7.5; Km(UTP) 0.0002 M, Vmax 8.333e-09 to 1.667e-08 katal l^-1, concentration(D-Glucose 1-phosphate) 0.02 M